a holo-[MbtF peptidyl-carrier domain] (cpd48823) in ModelSEED biochemistry

formula C14H26N3O8PR2S, charge 0; SMILES *[NH2+][C@@H](COP(=O)([O-])OCC(C)(C)[C@@H](O)C(=O)NCCC(=O)NCCS)C(*)=O

MetaCyc MbtF

Formed in:
- 2 NADPH + Salicyl-NRPS + L-Threonyl-Threonyl-Carrier-Proteins + a malonyl-[MbtD non-ribosomal peptide synthase] + N6-[(2Z)-unsaturated long-chain fatty acyl]-N6-hydroxy-L-lysyl-[MbtE peptidyl-carrier protein] + N6-hydroxy-L-lysyl-[MbtF peptidyl-carrier domain] <=> 2 H2O + 2 NADP + 2 ACP + a pre-mycobactin + an [MbtD non-ribosomal peptide synthase] + a holo-[MbtE peptidyl-carrier protein] + a holo-[MbtF peptidyl-carrier domain] (rxn57543)
Consumed in:
- ATP + N6-Hydroxy-L-lysine + a holo-[MbtF peptidyl-carrier domain] <=> PPi + AMP (rxn58313)